YNCC0001C (SGD:S000006549)
GO-CAM causal activity model. Organism: Saccharomyces cerevisiae S288C.

Annotated activities:
- YNCC0001C acts in translational elongation [curator inference: PMID 9023104]
- YNCC0001C has triplet codon-amino acid adaptor activity [match to sequence model: PMID 9023104]
Other statements:
- YNCC0001C (located in cytosol) [curator inference: PMID 9023104]